gamma-L-Glutamyl-D-alanine (cpd02343) in ModelSEED biochemistry

formula C8H13N2O5, charge -1, mass 217.0; SMILES C[C@@H](NC(=O)CC[C@H]([NH3+])C(=O)[O-])C(=O)[O-]; InChIKey WQXXXVRAFAKQJM-UHNVWZDZSA-M

Synonyms: (2S)-2-ammonio-5-{[(1R)-1-carboxylatoethyl]amino}-5-oxopentanoate; (2S)-2-azaniumyl-5-{[(1R)-1-carboxylatoethyl]amino}-5-oxopentanoate; L-gamma-Glutamyl-D-alanine; L-gamma-glutamyl-D-alaninate anion

KEGG C03738; MetaCyc CPD-407; ChEBI 57915; BiGG gluala

Formed in:
- L-Glutamine + D-Alanine <=> NH3 + gamma-L-Glutamyl-D-alanine (rxn00850, EC 2.3.2.14)
- ATP + L-Glutamate + L-Alanine <=> ADP + Phosphate + H+ + gamma-L-Glutamyl-D-alanine (rxn58932)
Consumed in:
- ATP + Glycine + gamma-L-Glutamyl-D-alanine <=> ADP + Phosphate + H+ + Glycine, N-(N-L-gamma-glutamyl-L-alanyl)- (rxn60035)